Drug: Ifenprodil tartrate (JP17)
KEGG drug D01445
Also called: Cerocral (TN)

Properties
Formula: (C21H27NO2)2. C4H6O6
Exact mass: 800.4248
Mol weight: 800.976

Efficacy
Vasodilator (peripheral), alpha-Adrenergic receptor antagonist

Targets
ADRA1

Pathways of the targets
Neuroactive ligand-receptor interaction (hsa04080)
Vascular smooth muscle contraction (hsa04270)

Interactions
Drug interaction

Class
Cardiovascular agent
DG01466  Adrenergic receptor antagonist
DG01465  alpha-Adrenergic receptor antagonist
DG01457  alpha1-Adrenergic receptor antagonist
Neuropsychiatric agent
DG01498  NMDA receptor antagonist

Classification
Anatomical Therapeutic Chemical (ATC) classification > C CARDIOVASCULAR SYSTEM > C04 PERIPHERAL VASODILATORS > C04A PERIPHERAL VASODILATORS > C04AX Other peripheral vasodilators > C04AX28 Ifenprodil
Therapeutic category of drugs in Japan > 1  Agents affecting nervous system and sensory organs > 13  Agents affecting sensory organs > 133  Vertigo agents > 1339  Others
Therapeutic category of drugs in Japan > 2  Agents affecting individual organs > 21  Cardiovascular agents > 219  Miscellaneous > 2190  Miscellaneous
Target-based classification of drugs > G Protein-coupled receptors > Rhodopsin family > Adrenaline > ADRA1
Drugs listed in the Japanese Pharmacopoeia > Chemicals

Comment
Therapeutic category: 1339 2190
ATC code: C04AX28
Chemical structure group: DG00292
Product (DG00292): D01445<JP>

Cross-references
CAS: 23210-58-4
PubChem: 7848508
ChEBI: 31688
LigandBox: D01445
NIKKAJI: J321.189D
